RPL21: innate immunity interactions
Curated in InnateDB. Organism: Homo sapiens.

RNF2 (RING1B) physically associates with RPL21 (physical association). anti bait coimmunoprecipitation, epithelial cell, prostate gland, PMID 24457600